Gene cluster studied by experiment.
Organism: Gramella flava
Genome: CP016359.1, 2419903-2461893
Loci: GRFL_2155-GRFL_2182
Evidence: fosmid library screen, enzyme activity assay, thin layer chromatography
PMID: 28261179+30341080

Genes in order:

GRFL_2155, 1-3147 (+): transporter, TC 1.B.14.6.1
GRFL_2156, 3160-4956 (+): transporter, TC 8.A.46.1.3
GRFL_2157, 4985-6541 (+): hypothetical protein
GRFL_2158, 6760-12222 (+): CAZyme, CE8
GRFL_2159, 12219-14069 (+): CAZyme, PL9_1
GRFL_2160, 14198-14995 (+): D-mannonate oxidoreductase
GRFL_2161, 15007-16011 (+): Fructose-1,6-bisphosphatase, type I
GRFL_2162, 16112-16945 (+): 4-deoxy-L-threo-5-hexosulose-uronate ketol-isomerase
GRFL_2163, 16947-17714 (+): 2-deoxy-D-gluconate 3-dehydrogenase
GRFL_2164, 17735-19138 (+): Uronate isomerase
GRFL_2165, 19138-20157 (+): signal transduction protein, PfkB
GRFL_2166, 20168-20842 (+): 4-Hydroxy-2-oxoglutarate aldolase
GRFL_2167, 20880-21818 (+): transporter, TC 2.A.56.1.5
GRFL_2168, 21823-22290 (+): transporter, TC 2.A.56.1.5
GRFL_2169, 22287-23576 (+): transporter, TC 2.A.56.1.5
GRFL_2170, 23593-25056 (+): Altronate oxidoreductase
GRFL_2171, 25069-26682 (+): Altronate hydrolase
GRFL_2172, 26691-27869 (+): oxidoreductase domain protein
GRFL_2173, 27871-28923 (-): transcription factor, LacI,DBD-SUPERFAMILY + 0036955
GRFL_2174, 29253-30656 (+): CAZyme, GH28
GRFL_2175, 30681-31688 (+): Glycosyl hydrolase, family 88
GRFL_2176, 31690-32937 (+): CAZyme, GH105
GRFL_2177, 32950-34581 (+): CAZyme, GH43_10 + CBM91
GRFL_2178, 34584-37382 (+): CAZyme, GH28 + PL9_1
GRFL_2179, 37383-38183 (+): CAZyme, CE12
GRFL_2180, 38186-40102 (+): CAZyme, CE8
GRFL_2181, 40095-40895 (+): CAZyme, CE12
GRFL_2182, 40909-41991 (+): CAZyme, PL10_1

Name of this entry: pectin degradation locus of Gramella flava (PUL0330).